EC 4.2.1.162: 6-deoxy-6-sulfo-D-gluconate dehydratase (BRENDA)
Reaction: 6-deoxy-6-sulfo-D-gluconate = 2-dehydro-3,6-dideoxy-6-sulfo-D-gluconate + H2O
Class: Lyases > Carbon-oxygen lyases > Hydro-lyases
Synonyms: SG dehydratase
MetaCyc pathways: sulfoquinovose degradation II

Protein:
- Pseudomonas putida, Pseudomonas putida SQ1 [Felux A.-K 2015]

Natural substrates and products:
- 6-deoxy-6-sulfo-D-gluconate -> 2-dehydro-3,6-dideoxy-6-sulfo-D-gluconate + H2O; Pseudomonas putida [Felux A.-K 2015]

Names used:
- SG dehydratase; Pseudomonas putida [Felux A.-K 2015]

References:
[Felux A.-K 2015] Felux A.-K, F.A.; Spiteller D, S.D.; Klebensberger J, K.J.; Schleheck D, S.D. Entner-Doudoroff pathway for sulfoquinovose degradation in Pseudomonas putida SQ1 (2015), Proc. Natl. Acad. Sci. USA, 112, E4298-E4305.